Cholesterol metabolism in Mycobacterium marinum (strain ATCC BAA-535 / M)

Class: Steroid metabolism

Member: Medium/long-chain-fatty-acid--CoA/3-oxocholest-4-en-26-oate--CoA ligase, gene fadD19 (MMAR_5001), UniProt B2HI05, EC 6.2.1.2, 6.2.1.3, 6.2.1.42
  a medium-chain fatty acid + ATP + CoA = a medium-chain fatty acyl-CoA + AMP + diphosphate [RHEA:48340]
  a long-chain fatty acid + ATP + CoA = a long-chain fatty acyl-CoA + AMP + diphosphate [RHEA:15421]
  (25S)-3-oxocholest-4-en-26-oate + ATP + CoA = (25S)-3-oxocholest-4-en-26-oyl-CoA + AMP + diphosphate [RHEA:29291]
  Evidence for the pathway: by similarity
